ALDH6A1 (aldehyde dehydrogenase 6 family, member A1)
Signalling relations curated in SPIKE. Organism: Homo sapiens.

Upstream: HNF4A regulates (effect not stated) ALDH6A1 by transcription regulation [Grigo 2008, PMID 18163890]
Interacts with: KPNA6 (IP) [PMID 16713569]